MNXR99273: Beta oxidation of long chain fatty acid

Reaction: decanoyl-CoA + NADH + acetyl-CoA + FADH2 + 3 H(+) = dodecanoyl-CoA + FAD + CoA + NAD(+) + H2O
Mass and charge balanced.
Compounds:
- decanoyl-CoA (MNXM1092836; chebi:61430), C31H50N7O17P3S, charge -4, SMILES CCCCCCCCCC(=O)SCCNC(=O)CCNC(=O)[C@H](O)C(C)(C)COP(=O)([O-])OP(=O)([O-])OC[C@H]1O[C@@H](N2C=NC3=C2N=CN=C3N)[C@H](O)[C@@H]1OP(=O)([O-])[O-]
- NADH (MNXM10; chebi:57945), C21H27N7O14P2, charge -2, SMILES NC(=O)C1=CN([C@@H]2O[C@H](COP(=O)([O-])OP(=O)([O-])OC[C@H]3O[C@@H](N4C=NC5=C4N=CN=C5N)[C@H](O)[C@@H]3O)[C@@H](O)[C@H]2O)C=CC1
- acetyl-CoA (MNXM1104266; chebi:57288), C23H34N7O17P3S, charge -4, SMILES CC(=O)SCCNC(=O)CCNC(=O)[C@H](O)C(C)(C)COP(=O)([O-])OP(=O)([O-])OC[C@H]1O[C@@H](N2C=NC3=C2N=CN=C3N)[C@H](O)[C@@H]1OP(=O)([O-])[O-]
- FADH2 (MNXM1105762; chebi:58307), C27H33N9O15P2, charge -2, SMILES CC1=CC2=C(C=C1C)N(C[C@H](O)[C@H](O)[C@H](O)COP(=O)([O-])OP(=O)([O-])OC[C@H]1O[C@@H](N3C=NC4=C3N=CN=C4N)[C@H](O)[C@@H]1O)C1=C(N2)C(=O)NC(=O)N1
- H(+) (MNXM1; mnx:PROTON), H, charge 1, SMILES [H+]
- dodecanoyl-CoA (MNXM1092909; chebi:57375), C33H54N7O17P3S, charge -4, SMILES CCCCCCCCCCCC(=O)SCCNC(=O)CCNC(=O)[C@H](O)C(C)(C)COP(=O)([O-])OP(=O)([O-])OC[C@H]1O[C@@H](N2C=NC3=C2N=CN=C3N)[C@H](O)[C@@H]1OP(=O)([O-])[O-]
- FAD (MNXM1364149; chebi:57692), C27H33N9O15P2, charge 0, SMILES CC1=CC2=C(C=C1C)N(C[C@H](O)[C@H](O)[C@H](O)COP(=O)(O)OP(=O)(O)OC[C@H]1O[C@@H](N3C=NC4=C3N=CN=C4N)[C@H](O)[C@@H]1O)C1=NC(=O)NC(=O)C1=N2
- CoA (MNXM727276; chebi:57287), C21H32N7O16P3S, charge -4, SMILES CC(C)(COP(=O)([O-])OP(=O)([O-])OC[C@H]1O[C@@H](N2C=NC3=C2N=CN=C3N)[C@H](O)[C@@H]1OP(=O)([O-])[O-])[C@@H](O)C(=O)NCCC(=O)NCCS
- NAD(+) (MNXM8; chebi:57540), C21H26N7O14P2, charge -1, SMILES NC(=O)C1=CC=C[N+]([C@@H]2O[C@H](COP(=O)([O-])OP(=O)([O-])OC[C@H]3O[C@@H](N4C=NC5=C4N=CN=C5N)[C@H](O)[C@@H]3O)[C@@H](O)[C@H]2O)=C1
- H2O (WATER; mnx:WATER), H2O, charge 0, SMILES [H]O[H]

The same reaction in each source database:
- BiGG FAOXC120100m (Beta oxidation of long chain fatty acid): Acetyl-CoA + Flavin adenine dinucleotide reduced + H+ + Nicotinamide adenine dinucleotide - reduced + Decanoyl-CoA (n-C10:0CoA) = Coenzyme A + Flavin adenine dinucleotide oxidized + H2O H2O + Nicotinamide adenine dinucleotide + Dodecanoyl-CoA (n-C12:0CoA)
- VMH FAOXC12C10m: Water + Nicotinamide adenine dinucleotide + Coenzyme A + Flavin adenine dinucleotide oxidized + Dodecanoyl-CoA (n-C12:0CoA) => h + Nicotinamide adenine dinucleotide - reduced + Acetyl-CoA + Flavin adenine dinucleotide reduced + Decanoyl-CoA (n-C10:0CoA)
